Organism: Mus musculus
Source: PhosphoSitePlus regulatory sites

Modified sites with a known effect (2):
- Y772 phosphorylation: DTANNPLyKEATSTF | domain Integrin_b_cyt | function: molecular association, regulation; protein processing; activity, inhibited | protein binding: SHC1 (induced); DOK1 (induced) | note: inhibits m-calpain cleavage; inhibits beta 3 integrin signaling | PMID 10964917; 16935858; 23983218
- Y784 phosphorylation: STFTNITyRGT____ | domain Integrin_b_cyt | function: molecular association, regulation; protein processing; activity, inhibited | process: cell adhesion, altered | protein binding: SHC1 (induced) | PMID 10964917; 14519852; 16935858

Protein: Itgb3 (integrin beta 3)
Protein type: Cell adhesion; Membrane protein, integral; Motility/polarity/chemotaxis
UniProt: O54890
